Pathway: tRNA modification
Organism: Photorhabdus laumondii subsp. laumondii (strain DSM 15139 / CIP 105565 / TT01) (Photorhabdus luminescens subsp. laumondii)

Class: tRNA modification

Member: tRNA-cytidine(32) 2-sulfurtransferase, gene ttcA (plu2575), UniProt Q7N3Y7, EC 2.8.1.-
  cytidine(32) in tRNA + S-sulfanyl-L-cysteinyl-[cysteine desulfurase] + AH2 + ATP => 2-thiocytidine(32) in tRNA + L-cysteinyl-[cysteine desulfurase] + A + AMP + diphosphate + H(+) [RHEA:57048]
  Cofactors: Mg(2+), [4Fe-4S] cluster
  Location: Cytoplasm
  Function: Catalyzes the ATP-dependent 2-thiolation of cytidine in position 32 of tRNA, to form 2-thiocytidine (s(2)C32). The sulfur atoms are provided by the cysteine/cysteine desulfurase (IscS) system.
  Evidence for the pathway: by sequence model
Member: Sulfur carrier protein TusA, gene tusA (plu4109), UniProt Q7MZZ5
  Location: Cytoplasm
  Function: Sulfur carrier protein involved in sulfur trafficking in the cell. Part of a sulfur-relay system required for 2-thiolation during synthesis of 2-thiouridine of the modified wobble base 5-methylaminomethyl-2-thiouridine (mnm(5)s(2)U) in tRNA. Interacts with IscS and stimulates its cysteine desulfurase activity. Accepts an activated sulfur from IscS, which is then transferred to TusD, and thus determines the direction of sulfur flow from IscS to 2-thiouridine formation. Also appears to be involved in sulfur transfer for the biosynthesis of molybdopterin.
  Evidence for the pathway: by sequence model
